MNXR205779: reaction in the MetaNetX namespace

Reaction: 3-hydroxypropanoyl-CoA (MNXM1363894) + 3 H(+) (MNXM1) + NADP(+) (MNXM5) = Malonyl-CoA semialdehyde (MNXM1364253) + NADPH (MNXM738702)
Mass and charge balanced.
Compounds:
- 3-hydroxypropanoyl-CoA (MNXM1363894; chebi:58528), C24H36N7O18P3S, charge -4, SMILES CC(C)(COP(=O)([O-])OP(=O)([O-])OC[C@H]1O[C@@H](N2C=NC3=C2N=CN=C3N)[C@H](O)[C@@H]1OP(=O)([O-])[O-])[C@@H](O)C(=O)NCCC(=O)NCCSC(=O)CCO
- H(+) (MNXM1; mnx:PROTON), H, charge 1, SMILES [H+]
- NADP(+) (MNXM5; chebi:58349), C21H25N7O17P3, charge -3, SMILES NC(=O)C1=CC=C[N+]([C@@H]2O[C@H](COP(=O)([O-])OP(=O)([O-])OC[C@H]3O[C@@H](N4C=NC5=C4N=CN=C5N)[C@H](OP(=O)([O-])[O-])[C@@H]3O)[C@@H](O)[C@H]2O)=C1
- Malonyl-CoA semialdehyde (MNXM1364253; chebi:177266), C24H38N7O18P3S, charge 0, SMILES CC(C)(COP(=O)(O)OP(=O)(O)OC[C@H]1O[C@@H](N2C=NC3=C2N=CN=C3N)[C@H](O)[C@@H]1OP(=O)(O)O)C(O)C(=O)NCCC(=O)NCCSC(=O)CC=O
- NADPH (MNXM738702; chebi:57783), C21H26N7O17P3, charge -4, SMILES NC(=O)C1=CN([C@@H]2O[C@H](COP(=O)([O-])OP(=O)([O-])OC[C@H]3O[C@@H](N4C=NC5=C4N=CN=C5N)[C@H](OP(=O)([O-])[O-])[C@@H]3O)[C@@H](O)[C@H]2O)C=CC1

The same reaction in each source database:
- VMH HMR_9804: Nicotinamide adenine dinucleotide phosphate + 3-hydroxypropanoyl-CoA(4-) => h + Nicotinamide adenine dinucleotide phosphate - reduced + Malonyl-CoA semialdehyde
